Organism: Arabidopsis thaliana
Source: ATRM (Arabidopsis Transcriptional Regulatory Map)

Activated targets (12):
- LHY (AT1G01060), Homeodomain-like superfamily protein: PMID 12574129, 10995393, 12679534, 10797009, 12096092, 11402169, 12509533
- CAB1 (AT1G29930), chlorophyll A/B binding protein 1: PMID 12427998
- CH1 (AT1G44446), Pheophorbide a oxygenase family protein with Rieske 2Fe-2S domain-containing protein: PMID 19376934, 15505214
- PHYB (AT2G18790), phytochrome B: PMID 18252845, 18245378
- PSBW (AT2G30570), photosystem II reaction center W: PMID 18245378
- CCA1 (AT2G46830), circadian clock associated 1: PMID 12574129, 12679534, 14563930, 12096092, 12119373, 11402169, 12509533, 12805602
- TT6 (AT3G51240), flavanone 3-hydroxylase: PMID 17319847
- ELIP2 (AT4G14690), Chlorophyll A-B binding family protein: PMID 18245378
- LDOX (AT4G22880), leucoanthocyanidin dioxygenase: PMID 17319847
- GUN5 (AT5G13630), magnesium-chelatase subunit chlH, chloroplast, putative / Mg-protoporphyrin IX chelatase, putative (CHLH): PMID 19376934, 15505214
- TT4 (AT5G13930), Chalcone and stilbene synthase family protein: PMID 18245378
- DFR (AT5G42800), dihydroflavonol 4-reductase: PMID 17319847

Regulon: PIF3 regulon
Regulator gene: AT1G09530, phytochrome interacting factor 3
